1-pyrroline-2-carboxylate (Homo sapiens): relations recorded in HumanCyc
These relations were computed from reaction records, so a cited paper may support only one of the underlying steps.

1-pyrroline-2-carboxylate is produced from trans-3-hydroxy-L-proline zwitterion.